Pathway figure: Reprogramming glucose metabolism in cancer: can it be exploited for cancer therapy?
Paper: Reprogramming glucose metabolism in cancer: can it be exploited for cancer therapy?. Nissim Hay. Nat Rev Cancer. ;16(10):635-649. PMC5516800, F2
Possible Homo sapiens genes, matched automatically to the figure's text: HK2, HK1, FAS

Caption: Mitochondrial hexokinase 1 (HK1) and HK2 phosphorylate glucose to glucose-6-phosphate (G6P) by preferentially using ATP derived from oxidative phosphorylation (OXPHO) in mitochondria. a | The pentose phosphate pathway (PPP), which generates NADPH and pentose phosphates. b | The hexosamine pathway that generates metabolites for glycosylation. c | Glycogenesis, which stores glycogen as an intracellular source of G6P. 6PG, 6-phosphogluconate; 6PGDH, 6-phosphogluconate dehydrogenase; 6PGL, 6-phosphogluconolactonase; AcCoA, acetyl-CoA; ANT, adenine nucleotide translocator; F1,6BP, fructose-1,6-bisphosphate; F6P, fructose-6-phosphate; FAS, fatty acid synthesis; G1P, glucose-1-phosphate; G3P, glyceraldehyde-3-phosphate; G6PDH, glucose-6-phosphate dehydrogenase; GFAT, glutamine:fructose-6-phosphate amidotransferase; GlcN-6P, glucosamine-6-phosphate; GSH, reduced glutathione; NAcGlcN-1P, N-acetyl D-glucosamine-1-phosphate; NAcGlcN-6P, N-acetyl D-glucosamine-6-phosphate; PPi, inorganic phosphate; Rib-5P, ribose-5-phosphate; UDP-Glc, UDP-glucose; UDP-GlcNAc, UDP-N-acetylglucosamine; VDAC, voltage-dependent anion channel.
